EUK-134
Homo sapiens, Comparative Toxicogenomics Database, MeSH C433928

EUK-134 results in decreased metabolism of protein:
- IAPP (PMID 23528352)

Interactions in context:
- EUK-134 inhibits the reaction [Hydrogen Peroxide results in increased expression of BAX protein] (PMID 25005833)
- EUK-134 inhibits the reaction [Vitamin K 3 results in increased expression of BAX protein] (PMID 25005833)
- EUK-134 inhibits the reaction [Hydrogen Peroxide results in decreased expression of BCL2 protein] (PMID 25005833)
- EUK-134 inhibits the reaction [Vitamin K 3 results in decreased expression of BCL2 protein] (PMID 25005833)
- EUK-134 inhibits the reaction [Capsaicin results in increased cleavage of CASP3 protein] (PMID 21647434)
- EUK-134 inhibits the reaction [evodiamine results in increased cleavage of CASP3 protein] (PMID 34808100)
- EUK-134 inhibits the reaction [Capsaicin results in increased cleavage of CASP9 protein] (PMID 21647434)
- EUK-134 inhibits the reaction [Hydrogen Peroxide results in increased cleavage of CASP9 protein] (PMID 25005833)
- EUK-134 inhibits the reaction [Vitamin K 3 results in increased cleavage of CASP9 protein] (PMID 25005833)
- EUK-134 inhibits the reaction [diallyl trisulfide results in increased phosphorylation of and results in increased degradation of CDC25C protein] (PMID 16707465)
- EUK-134 affects the reaction [Vitamin K 3 results in increased expression of CDKN1A protein] (PMID 25005833)
- EUK-134 inhibits the reaction [Hydrogen Peroxide results in increased expression of CDKN1A protein] (PMID 25005833)
- EUK-134 inhibits the reaction [2-(4-amino-3-methylphenyl)-5-fluorobenzothiazole results in increased expression of CYGB mRNA] (PMID 25781201)
- EUK-134 inhibits the reaction [evodiamine results in increased expression of DDIT3 protein] (PMID 34808100)
- EUK-134 inhibits the reaction [evodiamine results in decreased expression of EIF2AK3 protein] (PMID 34808100)
- EUK-134 inhibits the reaction [Asbestos, Amosite results in increased expression of ERN1 protein] (PMID 23885834)
- EUK-134 inhibits the reaction [Thapsigargin results in increased expression of ERN1 protein] (PMID 23885834)
- EUK-134 inhibits the reaction [Hydrogen Peroxide results in increased expression of HES1 protein] (PMID 25005833)
- EUK-134 inhibits the reaction [Vitamin K 3 results in increased expression of HES1 protein] (PMID 25005833)
- EUK-134 inhibits the reaction [Glucose results in increased phosphorylation of MAPK1 protein] (PMID 20962025)
- EUK-134 inhibits the reaction [Glucose results in increased phosphorylation of MAPK3 protein] (PMID 20962025)
- EUK-134 inhibits the reaction [Hydrogen Peroxide results in decreased expression of MDM2 protein] (PMID 25005833)
- EUK-134 inhibits the reaction [Vitamin K 3 results in decreased expression of MDM2 protein] (PMID 25005833)
- EUK-134 inhibits the reaction [evodiamine results in increased cleavage of PARP1 protein] (PMID 34808100)
- EUK-134 inhibits the reaction [Hydrogen Peroxide results in increased expression of TP53 protein] (PMID 25005833)
- EUK-134 inhibits the reaction [Vitamin K 3 results in increased expression of TP53 protein] (PMID 25005833)

Effects on cell and tissue processes:
- EUK-134 inhibits the reaction [evodiamine results in increased apoptotic process], in Stomach, Cell Line, Tumor (PMID 34808100)
- EUK-134 inhibits the reaction [Glucose results in increased cell population proliferation], in Aorta, Muscle, Smooth, Vascular, Cells, Cultured (PMID 20962025)
- EUK-134 inhibits the reaction [Hydrogen Peroxide results in decreased cell population proliferation], in Brain, Cell Line, Tumor (PMID 25005833)
- EUK-134 inhibits the reaction [Vitamin K 3 results in decreased cell population proliferation], in Brain, Cell Line, Tumor (PMID 25005833)
- EUK-134 inhibits the reaction [evodiamine results in decreased cellular metabolic process], in Stomach, Cell Line, Tumor (PMID 34808100)
- EUK-134 inhibits the reaction [Particulate Matter results in increased cellular response to DNA damage stimulus], in Caco-2 Cells (PMID 21658250)
- EUK-134 inhibits the reaction [tert-Butylhydroperoxide results in increased cellular response to DNA damage stimulus], in Caco-2 Cells (PMID 21658250)
- EUK-134 inhibits the reaction [Hydrogen Peroxide results in decreased glutathione biosynthetic process], in Brain, Cell Line, Tumor (PMID 25005833)
- EUK-134 inhibits the reaction [Vitamin K 3 results in decreased glutathione biosynthetic process], in Brain, Cell Line, Tumor (PMID 25005833)
- EUK-134 inhibits the reaction [Hydrogen Peroxide results in decreased glutathione peroxidase activity], in Brain, Cell Line, Tumor (PMID 25005833)
- EUK-134 inhibits the reaction [Vitamin K 3 results in decreased glutathione peroxidase activity], in Brain, Cell Line, Tumor (PMID 25005833)
- EUK-134 inhibits the reaction [Hydrogen Peroxide results in increased lipid catabolic process], in Brain, Cell Line, Tumor (PMID 25005833)
- EUK-134 inhibits the reaction [Vitamin K 3 results in increased lipid catabolic process], in Brain, Cell Line, Tumor (PMID 25005833)
- EUK-134 inhibits the reaction [Asbestos, Amosite results in increased positive regulation of apoptotic DNA fragmentation], in Lung, Cell Line, Tumor (PMID 23885834)
- EUK-134 inhibits the reaction [Thapsigargin results in increased positive regulation of apoptotic DNA fragmentation], in Lung, Cell Line, Tumor (PMID 23885834)
- EUK-134 inhibits the reaction [2-(4-amino-3-methylphenyl)-5-fluorobenzothiazole results in increased positive regulation of JNK cascade], in Breast, Cell Line, Tumor (PMID 25781201)
- EUK-134 inhibits the reaction [2-(4-amino-3-methylphenyl)-5-fluorobenzothiazole results in increased positive regulation of p38MAPK cascade], in Breast, Cell Line, Tumor (PMID 25781201)
- EUK-134 inhibits the reaction [2-(4-amino-3-methylphenyl)-5-fluorobenzothiazole results in increased positive regulation of reactive oxygen species biosynthetic process], in Breast, Cell Line, Tumor (PMID 25781201)
- EUK-134 inhibits the reaction [Asbestos, Amosite results in increased positive regulation of release of sequestered calcium ion into cytosol], in Lung, Cell Line, Tumor (PMID 23885834)
- EUK-134 inhibits the reaction [Hydrogen Peroxide results in increased protein oxidation], in Brain, Cell Line, Tumor (PMID 25005833)
- EUK-134 inhibits the reaction [Vitamin K 3 results in increased protein oxidation], in Brain, Cell Line, Tumor (PMID 25005833)
- EUK-134 inhibits the reaction [[evodiamine affects reactive oxygen species metabolic process] which results in increased abundance of Reactive Oxygen Species], in Stomach, Cell Line, Tumor, Intracellular Space (PMID 34808100)
- EUK-134 inhibits the reaction [Hydrogen Peroxide results in increased reactive oxygen species metabolic process], in Brain, Cell Line, Tumor (PMID 25005833)
- EUK-134 inhibits the reaction [[Particulate Matter affects reactive oxygen species metabolic process] which results in increased abundance of Reactive Oxygen Species], in Caco-2 Cells, Mitochondria (PMID 21658250)
- EUK-134 inhibits the reaction [[tert-Butylhydroperoxide affects reactive oxygen species metabolic process] which results in increased abundance of Reactive Oxygen Species], in Caco-2 Cells, Mitochondria (PMID 21658250)
- EUK-134 inhibits the reaction [Vitamin K 3 results in increased reactive oxygen species metabolic process], in Brain, Cell Line, Tumor (PMID 25005833)
- EUK-134 inhibits the reaction [Capsaicin affects regulation of mitochondrial membrane potential], in Prostate, Cell Line, Tumor (PMID 21647434)
- EUK-134 inhibits the reaction [Capsaicin results in increased response to oxidative stress], in Pancreas, Cell Line, Tumor (PMID 21647434)
